MNXR155478: Diacylglycerol acylhydrolase (22:6(4Z,7Z,10Z,13Z,16Z,19Z)/20:4(5Z,8Z,11Z,14Z))

Reaction: 1,2-Diacyl-sn-glycerol(22:6(4Z,7Z,10Z,13Z,16Z,19Z)/20:4(5Z,8Z,11Z,14Z)) + H2O = 1-acylglycerol (22:6(4Z,7Z,10Z,13Z,16Z,19Z)) + (5Z,8Z,11Z,14Z)-eicosatetraenoate
Not balanced or not checked.
Compounds:
- 1,2-Diacyl-sn-glycerol(22:6(4Z,7Z,10Z,13Z,16Z,19Z)/20:4(5Z,8Z,11Z,14Z)) (MNXM1091584; biggM:12dgr226n3204n6)
- H2O (WATER; mnx:WATER), H2O, charge 0, SMILES [H]O[H]
- 1-acylglycerol (22:6(4Z,7Z,10Z,13Z,16Z,19Z)) (MNXM1093337; biggM:mag226n3)
- (5Z,8Z,11Z,14Z)-eicosatetraenoate (MNXM1107770; chebi:32395), C20H31O2, charge -1, SMILES CCCCC/C=C\C/C=C\C/C=C\C/C=C\CCCC(=O)[O-]

The same reaction in each source database:
- BiGG DAGAH_DHA_ARA_c (Diacylglycerol acylhydrolase (22:6(4Z,7Z,10Z,13Z,16Z,19Z)/20:4(5Z,8Z,11Z,14Z))): H+ + Arachidonic acid + 1-acylglycerol (22:6(4Z,7Z,10Z,13Z,16Z,19Z)) = H2O H2O + 1,2-Diacyl-sn-glycerol(22:6(4Z,7Z,10Z,13Z,16Z,19Z)/20:4(5Z,8Z,11Z,14Z))
